NCKAP5 (NCK-associated protein 5)
Signalling relations curated in SPIKE. Organism: Homo sapiens.

Interacts with: NCK1 [PMID 17474147]; SLK [PMID 17474147]; GRB2 [PMID 17474147]; MTTP [PMID 17474147]; APC (Y2H) [PMID 20936779]; ABL1 [PMID 17474147]; FYN [PMID 17474147]